Relations of Homo sapiens ANKRD20A11P in Comparative Toxicogenomics Database, through Pathway Commons

ANKRD20A11P is affected by Lactic Acid [PMID 30851411]; aristolochic acid A [PMID 33212167]; atrazine [PMID 22378314]; benzo[a]pyrene [PMID 27901495]; cadmium dichloride [PMID 26472689]; fonofos [PMID 22847954]; paracetamol [PMID 26690555]; parathion [PMID 22847954]; sulforaphane [PMID 26833863]; terbufos [PMID 22847954]; valproic acid [PMID 29154799].